# WASH complex, variant WASH2P/WASHC2A
Organism: Homo sapiens
Complex Portal accession: CPX-1173
Also called: WASP and Scar homologue complex; SHRC; WASH regulatory complex

Acts as a nucleation-promoting factor to stimulate the Arp2/3 complex to mediate actin polymerisation and create patches of actin filaments on early endosomes that may be involved in the production and/or scission of endosomal tubules. The complex is required for the trafficking of specific proteins as actin filaments also mediate myosin-driven short-range movement of proteins within endosomal compartments. The WASH complex is recruited to endosomes by the retromer complex. WASH genes duplicated to multiple chromosomal ends during evolution, and the WASH repertoire of humans, and therefore the number of complex variants, may vary among individuals.

Properties: The complex is maintained in an inactive conformation through inter- and intramolecular interactions that can be disrupted by specific signal inputs leading to release of the inhibited VCA domain of WASH2P and subsequent activity towards Arp2/3.

Gene Ontology: early endosome membrane (GO:0031901); WASH complex (GO:0071203); regulation of Arp2/3 complex-mediated actin nucleation (GO:0034315); endosomal transport (GO:0016197)

Components:
WASHC5 (WASH complex subunit 5, UniProt Q12768)
WASHC4 (WASH complex subunit 4, UniProt Q2M389)
WASHC2A (WASH complex subunit 2A, UniProt Q641Q2)
WASH2P (WAS protein family homolog 2, UniProt Q6VEQ5)
WASHC3 (WASH complex subunit 3, UniProt Q9Y3C0)

Disease: Mental retardation, autosomal recessive 43 (MRT43): A disorder characterized by significantly below average general intellectual functioning associated with impairments in adaptive behavior and manifested during the developmental period. This condition is linked to mutation of WASHC4 protein and destabilization of the WASH complex.
hu.MAP: huMAP3_05454.1
Evidence: biological system reconstruction evidence based on inference from background scientific knowledge used in manual assertion (ECO:0005547)
References: PMID 18159949, PMID 23721880